EC 3.4.22.B49: cathepsin L1 (BRENDA) (part 2 of 3)
Reaction: clear preference for Arg at P1 position (Lys, Glu, Thr, and Met are less efficient). FheCL1 shows distinct preference for hydrophobic amino acids in the P2, Leu is favored. Cathepsin L1 can accommodate Pro in the P2 position, but less efficiently than cathepsin L2. FheCL1 produces clear degradation fragments from collagen
kcat in Fasciola hepatica: 0.002 s-1 for benzyloxycarbonyl-Arg-Arg-7-amido-4-methylcoumarin (pH 7.0, 37°C) [Dowd 1994]; 0.002 s-1 for benzyloxycarbonyl-Arg-Arg-4-methylcoumarinyl-7-amide (pH 7.0, 37°C, cathepsin L1) [Dowd 1994]; 0.01 s-1 for succinyl-Leu-Leu-Val-Tyr-7-amido-4-methylcoumarin (pH 7.0, 37°C) [Dowd 1994]; 0.01 s-1 for succinyl-Leu-Leu-Val-Tyr-4-methylcoumarinyl-7-amide (pH 7.0, 37°C, cathepsin L1) [Dowd 1994]; 0.02 s-1 for H-Leu-Val-Tyr-7-amido-4-methylcoumarin (pH 7.0, 37°C) [Dowd 1994]; 0.02 s-1 for t-butyloxycarbonyl-Val-Pro-Arg-7-amido-4-methylcoumarin (pH 7.0, 37°C) [Dowd 1994]; 0.02 s-1 for tert-butyloxycarbonyl-Val-Pro-Arg-4-methylcoumarinyl-7-amide (pH 7.0, 37°C, cathepsin L1) [Dowd 1994]; 0.02 s-1 for H-Leu-Val-Tyr-4-methylcoumarinyl-7-amide (pH 7.0, 37°C, cathepsin L1) [Dowd 1994]; 0.03 s-1 for tosyl-Gly-Pro-Arg-7-amido-4-methylcoumarin (pH 7.0, 37°C) [Dowd 1994]; 0.03 s-1 for tosyl-Gly-Pro-Lys-7-amido-4-methylcoumarin (pH 7.0, 37°C) [Dowd 1994]; 0.03 s-1 for benzoyl-Phe-Val-Arg-7-amido-4-methylcoumarin (pH 7.0, 37°C) [Dowd 1994]; 0.03 s-1 for tosyl-Gly-Pro-Arg-4-methylcoumarinyl-7-amide (pH 7.0, 37°C, cathepsin L1) [Dowd 1994]; 0.03 s-1 for benzoyl-Phe-Val-Arg-4-methylcoumarinyl-7-amide (pH 7.0, 37°C, cathepsin L1) [Dowd 1994]; 0.03 s-1 for tosyl-Gly-Pro-Lys-4-methylcoumarinyl-7-amide (pH 7.0, 37°C, cathepsin L1) [Dowd 1994]; 0.04 s-1 for benzyloxycarbonyl-Arg-7-amido-4-methylcoumarin (pH 7.0, 37°C) [Dowd 1994]; 0.04 s-1 for benzyloxycarbonyl-Arg-4-methylcoumarinyl-7-amide (pH 7.0, 37°C, cathepsin L1) [Dowd 1994]; 0.05 s-1 for succinyl-Ala-Phe-Lys-7-amido-4-methylcoumarin (pH 7.0, 37°C) [Dowd 1994]; 0.05 s-1 for succinyl-Ala-Phe-Lys-4-methylcoumarinyl-7-amide (pH 7.0, 37°C, cathepsin L1) [Dowd 1994]; 1.08 s-1 for benzyloxycarbonyl-Phe-Arg-7-amido-4-methylcoumarin (pH 7.0, 37°C) [Dowd 1994]; 1.08 s-1 for benzyloxycarbonyl-Phe-Arg-4-methylcoumarinyl-7-amide (pH 7.0, 37°C, cathepsin L1) [Dowd 1994]; 7.9 s-1 for t-butyloxycarbonyl-Val-Leu-Lys-7-amido-4-methylcoumarin (pH 7.0, 37°C) [Dowd 1994]; 7.9 s-1 for tert-butyloxycarbonyl-Val-Leu-Lys-4-methylcoumarinyl-7-amide (pH 7.0, 37°C, cathepsin L1) [Dowd 1994]; 0.113 s-1 for tosyl-Gly-Pro-Arg-4-methylcoumarinyl-7-amide (mutant enzyme L205A FheCL1) [Stack 2008]; 0.122 s-1 for benzyloxycarbonyl-L-Pro-L-Arg-4-methylcoumarinyl-7-amide (mutant enzyme L205A FheCL1) [Stack 2008]; 0.2 s-1 for tert-butoxycarbonyl-Gly-Pro-Arg-4-methylcoumarinyl-7-amide (mutant enzyme L205A FheCL1) [Stack 2008]; 0.26 s-1 for tosyl-Gly-Pro-Arg-4-methylcoumarinyl-7-amide (mutant enzyme L67Y FheCL1) [Stack 2008]
kcat in Fasciola hepatica: 0.36 s-1 for tosyl-Gly-Pro-Arg-4-methylcoumarinyl-7-amide (wild-type enzyme FheCL1) [Stack 2008]; 0.48 s-1 for tert-butoxycarbonyl-Gly-Pro-Arg-4-methylcoumarinyl-7-amide (wild-type enzyme FheCL1) [Stack 2008]; 0.62 s-1 for benzyloxycarbonyl-L-Pro-L-Arg-4-methylcoumarinyl-7-amide (mutant enzyme L67Y FheCL1) [Stack 2008]; 0.93 s-1 for tert-butoxycarbonyl-Gly-Pro-Arg-4-methylcoumarinyl-7-amide (mutant enzyme L67Y FheCL1) [Stack 2008]; 1.03 s-1 for benzyloxycarbonyl-L-Pro-L-Arg-4-methylcoumarinyl-7-amide (wild-type enzyme FheCL1) [Stack 2008]; 1.73 s-1 for benzyloxycarbonyl-L-Leu-L-Arg-4-methylcoumarinyl-7-amide (mutant enzyme L67Y FheCL1) [Stack 2008]; 3.58 s-1 for benzyloxycarbonyl-L-Phe-L-Arg-4-methylcoumarinyl-7-amide (mutant enzyme L67YFheCL1) [Stack 2008]; 9.15 s-1 for benzyloxycarbonyl-L-Leu-L-Arg-4-methylcoumarinyl-7-amide (mutant enzyme L205A FheCL1) [Stack 2008]; 24.69 s-1 for benzyloxycarbonyl-L-Phe-L-Arg-4-methylcoumarinyl-7-amide (wild-type enzyme, FheCL1) [Stack 2008]; 29.6 s-1 for benzyloxycarbonyl-L-Phe-L-Arg-4-methylcoumarinyl-7-amide (mutant enzyme L205A FheCL1) [Stack 2008]; 36.52 s-1 for benzyloxycarbonyl-L-Leu-L-Arg-4-methylcoumarinyl-7-amide (wild-type enzyme FheCL1) [Stack 2008]; 1 s-1 for benzyloxycarbonyl-Pro-Arg-7-amido-4-methylcoumarin (37°C, pH 5.5) [Robinson 2008b]; 1.7 s-1 for benzyloxycarbonyl-Pro-Arg-7-amido-4-methylcoumarin (37°C, pH 7.3) [Robinson 2008b]; 2 s-1 for benzyloxycarbonyl-Phe-Arg-7-amido-4-methylcoumarin (37°C, pH 7.3) [Robinson 2008b]; 11 s-1 for benzyloxycarbonyl-Leu-Arg-7-amido-4-methylcoumarin (37°C, pH 7.3) [Robinson 2008b]; 24.7 s-1 for benzyloxycarbonyl-Phe-Arg-7-amido-4-methylcoumarin (37°C, pH 5.5) [Robinson 2008b]; 36.5 s-1 for benzyloxycarbonyl-Leu-Arg-7-amido-4-methylcoumarin (37°C, pH 5.5) [Robinson 2008b]
Specific activity in Fasciola hepatica: 16.2 µmol/min/mg (substrate: tosyl-Gly-Pro-Arg-4-methylcoumarinyl-7-amide) [Berasain 2000]
Function in Fasciola hepatica: peptides QWKRMYNKEYNGADDEHRRNIWEENV and DKIDWRESGYVTELKDQGNC from the sequence of cathepsin L1 from Fasciola gigantica and the three-dimensional structure of cathepsin L1 from Fasciola hepatica, UniProt ID Q24940 and PDB ID 2o6x, are used for modelling of diagnostic peptides binding to cathepsinL1 antigen in fasciolosis, overview [Meshgi 2018]; physiological function (Although no direct anticoagulant effect of the peptidases is observed, cathepsin peptidases from Fasciola are able to degrade purified fibrinogen, with FhCL1 having the highest fibrinogenolytic activity. FhCL1 and FhCL2 also both efficiently degraded fibrin, but FhCL3 does not. FhCL1 has a larger fibrinogenolytic activity than FhCL2 and FhCL3 and is capable of degradation of the fibrinogen alpha-chain, beta-chain, and gamma-chain. FhCL2 andFhCL3 demonstrate only minor cleavage of the gamma-chain and slower cleavage of the alpha-chain and beta-chain compared to FhCL1) [Mebius 2018]; evolution (adult flukes produce three different clades of cathepsin Ls: FhCL1, FhCL2, and FhCL5) [Martinez-Sernandez 2018]
Localisation in Fasciola hepatica: epithelial cells, inactive proform procathepsin L1 is packaged in secretory vesicles lining the parasite gut, activation of the proform takes place following secretion of the protease into the gut lumen [Collins 2004]; extracellular (the enzyme is secreted) [Mebius 2018]
Source tissue in Fasciola hepatica: culture medium [Smith 1993]; gastrodermis [Collins 2004]; gut [Collins 2004]; gut (the slightly acidic pH value of gut facilitates auto-activation of the inactive zymogen proCL1) [Lowther 2009]; CL1 belongs to a variety of cysteine proteases that are extensively expressed in the Fasciola species [Meshgi 2018]
Post-translational modification in Fasciola hepatica: proteolytic modification (procathepsin L1 autocatalytically processes and activates to its mature enzyme (FheCL1) over a wide pH range 4.0-7.3. Activation is more rapid at low pH. Maturation initiates with cleavages of a small proportion of molecules within the central region of the prosegment, possibly by intramolecular events. Activation to fully mature enzymes is achieved by a precise intermolecular cleavage at a Leu12-Ser11/His10 sequence within the nonconserved C-terminal region of the prosegment. Active site variant FheproCL1C26G and a double variant FheproCL1L12P/C26G cannot autocatalytically process. The former is susceptible to trans-processing at a Leu12-Ser11/His10 sequence by preactivated FheCL1, but the latter is not. Another Fasciola hepatica secreted protease FheCL2, which, unlike FheCL1, can readily accept proline in the S2 subsite of its active site, can trans-process the double variant FheproCL1L12P/C26G by cleavage at the Pro12-Ser11/His10 sequence. The autoactivation of a variant enzyme with a single replacement, FheproCL1L12P, is very slow but is increased 40fold in the presence of FheCL2) [Stack 2007]; proteolytic modification (procathepsin L1 autocatalytically processes and activates to its mature enzyme (FheCL1) over a wide pH range 4.0-7.3. Activation is more rapid at low pH. Maturation initiates with cleavages of a small proportion of molecules within the central region of the prosegment, possibly by intramolecular events. Activation to fully mature enzymes is achieved by a precise intermolecular cleavage at a Leu12-Ser11/His10 sequence within the nonconserved C-terminal region of the prosegment. Active site variant FheproCL1C26G and a double variant FheproCL1L12P/C26G cannot autocatalytically process. The former is susceptible to trans-processing at a Leu12-Ser11-/-His10 sequence by preactivated FheCL1, but the latter is not. Another Fasciola hepatica secreted protease FheCL2, which, unlike FheCL1, can readily accept proline in the S2 subsite of its active site, can trans-process the double variant FheproCL1L12P/C26G by cleavage at the Pro12-Ser11-/-His10 sequence. The autoactivation of a variant enzyme with a single replacement, FheproCL1L12P, is very slow but is increased 40fold in the presence of FheCL2) [Stack 2007]; proteolytic modification (FhCL1 is expressed as 37000 Da zymogen that autocatalytically processes at pH 4.5 to produce a 24500 Da mature enzyme) [Stack 2008]; proteolytic modification (slightly acidic pH of the parasite gut facilitates the auto-catalytic activation of FheCL1 from its inactive proFheCL1 zymogen. This process is about 40fold faster at pH 4.5 than at pH 7.0. The zymogen proFheCL1 (38000 Da) is auto-catalytically processed at pH 4.5 by intermolecular cleavage and removal of the prosegment to release a fully mature and active enzyme (25000 Da)) [Lowther 2009]
Post-translational modification in Fasciola hepatica: proteolytic modification (auto-activation of the inactive zymogen proCL1 in the slightly acidic gut. The autoactivation process is 40fold faster at pH 4.5 than at pH 7.0. Molecular weight of zymogen is 38 kDa, of mature form 25 kDA, respectively) [Lowther 2009]
Variants in Fasciola hepatica: C26G (active site variant FheproCL1C26G cannot autocatalytically process. It is susceptible to trans-processing at a Leu12-Ser11/His10 sequence by preactivated FheCL1) [Stack 2007]; L12P (the autoactivation of the variant enzyme FheproCL1L12P is very slow but is increased 40fold in the presence of FheCL2) [Stack 2007]; L12P/C26G (active site variant FheproCL1L12P/C26G cannot autocatalytically process. It is not susceptible to trans-processing at a Leu12-Ser11/His10 sequence by preactivated FheCL1. Another Fasciola hepatica secreted protease FheCL2, which, unlike FheCL1, can readily accept proline in the S2 subsite of its active site, can trans-process the double variant FheproCL1L12P/C26G by cleavage at the Pro12-Ser11/His10 sequence) [Stack 2007]; L205A (mutation of FheCL1 markedly alters the activity profile from wild type enzyme. This variant exhibits a broader substrate specificity by accepting Phe, Trp, and Tyr at P2, residues that are not accepted by wild type FheCL1. kcat/Km for benzyloxycarbonyl-L-Phe-L-Arg-4-methylcoumarinyl-7-amide is 1.5fold higher than wild-type value, kcat/Km for benzyloxycarbonyl-L-Leu-L-Arg-4-methylcoumarinyl-7-amide is 2.5fold lower than wild-type value, kcat/Km for benzyloxycarbonyl-Pro-L-Arg-4-methylcoumarinyl-7-amide is 2.2fold lower than wild-type value, kcat/Km for tosyl-Gly-Pro-Arg-4-methylcoumarinyl-7-amide is 6.6fold lower than wild-type value, kcat/Km for tert-butoxycarbonyl-Gly-Pro-Arg-4-methylcoumarinyl-7-amide is 5fold than wild-type value) [Stack 2008]; L209A (Ki value for benzyloxycarbonyl-Phe-Ala-diazomethyl ketone is 73fold lower than value for wild-type FheCL1) [Stack 2008]; L67Y (no significant change in the P2 preference to wild type FheCL1. This substitution does not alter the activity of the enzyme toward Pro in the P2 position. kcat/Km for benzyloxycarbonyl-L-Phe-L-Arg-4-methylcoumarinyl-7-amide is 2.3fold lower than wild-type value, kcat/Km for benzyloxycarbonyl-L-Leu-L-Arg-4-methylcoumarinyl-7-amide is 1.8fold lower than wild-type value, kcat/Km for benzyloxycarbonyl-Pro-L-Arg-4-methylcoumarinyl-7-amide is 1.2fold lower than wild-type value, kcat/Km for tosyl-Gly-Pro-Arg-4-methylcoumarinyl-7-amide is similar to wild-type value, kcat/Km for tert-butoxycarbonyl-Gly-Pro-Arg-4-methylcoumarinyl-7-amide is 1.8fold higher than wild-type value. Ki value for benzyloxycarbonyl-Phe-Ala-diazomethyl ketone is 12fold lower than wild-type value) [Stack 2008]; C25G (inactive zymogen since the active site Cys is replaced by a Gly) [Lowther 2009]
Variants in Fasciola hepatica: screening of cathepsin L1/cathepsin L2 mimotopes and use of an M13 phage random 12-mers peptide library to evaluate their immunogenicity in sheep [Villa-Mancera 2008]; construction and evaluation of a chimeric LAP-CL1 mutant made from Fasciola hepatica leucine ainopeptidase and cathepsin L1. The protein contains the most antigenic sequences of LAP (amino acids 192-281, UniProt ID Q17TZ3) and CL1 (amino acids 173-309) [Hernandez-Guzman 2016b]; construction of a chimeric protein from leucine aminopeptidase (FhLAP) and cathepsin L1 (FhCL1) of Fasciola hepatica. The chimeric mutant protein with Quil A adjuvant is used for vaccination of Katahdin x East Friesian male sheep [Ortega-Vargas 2019]
Subunits in Fasciola hepatica: x * 27000, SDS-PAGE [Smith 1993]; x * 25000, mature enzyme, x * 38000, zymogen, SDS-PAGE [Lowther 2009]; x * 25000, about, recombinant chimeric LAP-CL1 mutant enzyme, SDS-PAGE [Hernandez-Guzman 2016b]
Molecular weight in Fasciola hepatica: 27000 Da (x * 27000, SDS-PAGE) [Smith 1993]; 29000 Da (sequence data) [Kuk 2005]; 24500 Da (sequence analysis) [Collins 2004]; 37000 Da (proenzyme, SDS-PAGE) [Collins 2004]; 25000 Da (x * 25000, mature enzyme, x * 38000, zymogen, SDS-PAGE) [Lowther 2009]; 38000 Da (x * 25000, mature enzyme, x * 38000, zymogen, SDS-PAGE) [Lowther 2009]
pH optimum in Fasciola hepatica: 6.2 [Lowther 2009]; 6.2 (maximal activity between pH 5.57.0 with a peak at pH 6.2, substrate: benzyloxycarbonyl-L-Phe-L-Arg-4-methylcoumarinyl-7-amide) [Lowther 2009]; 7.4 (assay at) [Martinez-Sernandez 2018]
pH range in Fasciola hepatica: 6-8 [Collins 2004]; 3-9 (the enzyme has the capacity to cleave substrates over a wide pH range) [Lowther 2009]; 5.5-7 (substrate ovalbumin) [Lowther 2009]
Temperature optimum in Fasciola hepatica: 37 °C (assay at) [Martinez-Sernandez 2018]
pH stability in Fasciola hepatica: 2.5 (37°C, enzyme activity is not completely lost until day three) [Lowther 2009]; 3 (37°C, 10 days, 1 mM DTT, 95% loss of activity, mature FheCL1) [Lowther 2009]; 4.5 (37°C, 10 days, 1 mM DTT, 55% loss of activity, mature FheCL1) [Lowther 2009]; 4.5 (retains 45% of activity when incubated at 37°C and pH 4.5 for 10 days) [Lowther 2009]; 4.5-7.5 (zymogen is stable within this range) [Lowther 2009]
Thermal stability in Fasciola hepatica: 37 °C (retains 45% of activity when incubated at 37°C and pH 4.5 for 10 days) [Lowther 2009]
Organic solvents in Fasciola hepatica: Ethanol (no inactivation of cathepsin L1 or cathepsin L2) [Dowd 1994]
Crystal structure in Fasciola hepatica: the 1.4 A three-dimensional structure of the FheCL1 was determined by x-ray crystallography [Stack 2008]
Cloning in Fasciola hepatica: cloned from a Turkish isolate [Kuk 2005]; expression of recombinant proenzyme in Pichia pastoris [Collins 2004]; wild-type and variant enzymes are recombinantly expressed in Pichia pastoris [Stack 2008]; expression in Escherichia coli [Kesik 2007]; expression in Pichia pastoris [Lowther 2009]; expression of pro-form in yeast [Jayaraj 2009]; expressed in Saccharomyces cerevisiae [Buffoni 2012]; a 25 kDa leucine aminopeptidase-cathepsin L1 chimeric protein is expressed from the pET15b plasmid in the Escherichia coli strain Rosetta (DE3) [Hernandez-Guzman 2016a]; recombinant expression of His-tagged chimeric LAP-CL1 mutant in Escherichia coli strain Rosetta (DE3) [Hernandez-Guzman 2016b]; gene FhpCL1, DNA and amino acid sequence determination and analysis, sequence comparisons of rFhpCLs, recombinant expression of His-tagged enzyme in Escherichia coli [Martinez-Sernandez 2018]; recombinant expression of His-tagged chimeric mutant from leucine aminopeptidase (FhLAP) and cathepsin L1 (FhCL1) of Fasciola hepatica in Escherichia coli strain Rosetta (DE3) [Ortega-Vargas 2019]
Purification in Fasciola hepatica: from 1.5% agarose gel [Kuk 2005]; gel filtration, proenzyme purified by affinity Ni-NTA-agarose chromatography [Collins 2004]; recombinant zymogen of cathepsin L1 [Stack 2008]; combined purification of cathepsin L1 and cathepsin L2 [Villa-Mancera 2008]; Ni-NTA affinity column chromatography [Hernandez-Guzman 2016a]; recombinant solubilized and refolded His-tagged enzyme from Escherichia coli by nickel affinity chromatography [Martinez-Sernandez 2018]; recombinant His-tagged chimeric mutant from Escherichia coli strain Rosetta (DE3) by nickel affinity chromatography and dialysis [Ortega-Vargas 2019]
Renaturation in Fasciola hepatica: recombinant His-tagged enzyme from Escherichia coli inclusion bodies, solubilization by 8 M urea, followed by dilution, dialysis, and ultrafiltration [Martinez-Sernandez 2018]
Application in Fasciola hepatica: medicine (potential in the development of first generation liver fluke vaccines. Vaccine trials in both sheep and cattle with purified native FheCL1 and FheCL2 show that the enzymes can induce protection, ranging from 33-79%, to experimental challenge with metacercariae of Fasciola hepatica, and very potent anti-embryonation/hatch rate effects that would block parasite transmission) [Dalton 2003]; medicine (the cathepsin L1 gene may be used for DNA vaccination, recombinant protein derived from the gene can be used for serological diagnostics against Fasciola hepatica in Turkey) [Kuk 2005]; medicine (enteral vaccination of rats against Fasciola hepatica using recombinant cysteine proteinase (cathepsin L1). The mature CPFhW protein is the enzyme secreted by Fasciola hepatica with which the host organism has contact. This can explain why immunisation with this antigen resultes in best protection in challenged animals, especially in comparison to the immature form of the CPFhW protein. Substantial protection can be obtained when the antigen is given with food. Oral administration of the antigen does not lead to decreasing of the level of protection compared with intragastric administration) [Kesik 2007]; agriculture (vaccination of rats with recombinant zymogen and subsequent challenge with fasciola hepatica metercercariae. Vaccination results in significantly smaller and fewer flukes than in controls) [Jayaraj 2009]; agriculture (screening of cathepsin L1/cathepsin L2 mimotopes and use of an M13 phage random 12-mers peptide library to evaluate their immunogenicity in sheep. Immunization of sheep with clones showing positive reactivity to rabbit cathepsin L1/L2 antiserum results in decrease in worm burdens after challenge. A significant reduction in worm size and burden is observed for those sheep immunized with clone 1. Animals receiving clone 20, show a significant reduction in egg output. Immunization induces a reduction of egg viability ranging from 58% to 82%. Vaccinated animals produce clone-specific antibodies which are boosted after challenge with metacercariae of Fasciola hepatica) [Villa-Mancera 2008]; medicine (cattle can be protected against a natural infection of Fasciola hepatica by vaccination with recombinant cathepsin L1) [Golden 2010]; medicine (a leucine aminopeptidase-cathepsin L1 chimeric protein may be used as a diagnostic tool for detection of antibodies against Fasciola hepatica in bovine sera and as an immunogen to induce protection against bovine fasciolosis) [Hernandez-Guzman 2016a]
Application in Fasciola hepatica: diagnostics (design and synthesis of a new peptide derived from Fasciola gigantica cathepsin L1 with potential application in serodiagnosis of fascioliasis via ELISA, overview. Cathepsin L1 as antigen for serodiagnosis of animal fasciolosis) [Meshgi 2018]; diagnostics (analysis of the diagnostic values of the three different clades of cathepsin Ls, FhCL1, FhCL2, and FhCL5, from adult flukes in an ELISA, test of sera from sheep and cattle naturally infected with Fasciola hepatica, of cross-reactive antibodies, overview. For sheep sera, the sensitivity is 100% for the three rFhpCLs, while for cattle sera, the highest sensitivity is obtained using rFhpCL2 (97%), being equal for both rFhpCL1 and rFhpCL5 (87.9%), after adjusting cut-offs for maximum specificity) [Martinez-Sernandez 2018]
Names used in Fasciola hepatica: cathepsin L1 [Dowd 1994, Kuk 2005, Ruth 2006, Collins 2004, Stack 2008, Berasain 2000, Lowther 2009]; CatL1 [Kuk 2005]; CL1 [Ruth 2006, Berasain 2000, Moran 2010, Golden 2010, Buffoni 2012, Hernandez-Guzman 2016a, Meshgi 2018, Hernandez-Guzman 2016b]; cathepsin L1 cysteine protease [Collins 2004]; cathepsin L1 protease [Stack 2007]; FheCL1 [Stack 2007, Stack 2008, Lowther 2009]; CPFhW [Kesik 2007]; FhCL1 [Robinson 2008a, Mebius 2018, Ortega-Vargas 2019]; cathepsin L1g [Jayaraj 2009]; FhpCL1 [Martinez-Sernandez 2018]

Protein in Diaprepes abbreviatus: studied in [Ben-Mahmoud 2015a]; Q0PZI4 (i.e. Curculio abbreviatus) [Ben-Mahmoud 2015b]
Natural substrates and products in Diaprepes abbreviatus: Gelatin + H2O -> ? [Ben-Mahmoud 2015a]
Substrates and products in Diaprepes abbreviatus: benzyloxycarbonyl-Phe-Arg-4-nitroanilide + H2O -> benzyloxycarbonyl-Phe-Arg + 4-nitroaniline [Ben-Mahmoud 2015a]; benzyloxycarbonyl-Phe-Arg-7-amido-4-trifluoromethylcoumarin + H2O -> benzyloxycarbonyl-Phe-Arg + 7-amino-4-trifluoromethylcoumarin (best substrate) [Ben-Mahmoud 2015a]; benzyloxycarbonyl-Gly-Pro-Atg-7-amido-4-methylcoumarin and benzyloxycarbonyl-Val-Val-Arg-7-amido-4-methylcoumarin are not hydrolyzed [Ben-Mahmoud 2015a]; does not hydrolyze Arg-4-nitroanilide, N-succinyl-Ala-Ala-Pro-Phe-4-nitroanilide, benzyloxycarbonyl-Gly-Pro-Arg-7-amido-4-methylcoumarin, and benzyloxycarbonyl-Val-Val-Arg-7-amido-4-methylcoumarin [Ben-Mahmoud 2015a]; substrate specificity supports the hypothesis that Diaprepes abbreviatus CTSL1 is a unique basic cathepsin L and protease inhibitor studies also suggest unique activity, unlike other characterized acidic cathepsin Ls. No activity with N-succinyl-AAPF-4-nitroanilide and HR-4-nitroanilide [Ben-Mahmoud 2015b]; N-benzyloxycarbonyl-FR-4-nitroanilide + H2O -> N-benzyloxycarbonyl-FR + 4-nitroaniline [Ben-Mahmoud 2015b]; N-benzyloxycarbonyl-FR-7-amido-4-trifluoromethylcoumarin + H2O -> N-benzyloxycarbonyl-FR + 7-amino-4-trifluoromethylcoumarin (best substrate) [Ben-Mahmoud 2015b]; N-benzyloxycarbonyl-GPR-7-amido-4-methylcoumarin + H2O -> N-benzyloxycarbonyl-GPR + 7-amino-4-methylcoumarin [Ben-Mahmoud 2015b]; N-benzyloxycarbonyl-VVR-7-amido-4-methylcoumarin + H2O -> N-benzyloxycarbonyl-VVR + 7-amino-4-methylcoumarin [Ben-Mahmoud 2015b]
Inhibitors (-) in Diaprepes abbreviatus: Aprotinin (complete inhibition at 50 nM at a molar ratio of enzyme to inhibitor of 17:1; inhibits enzyme activity almost completely at a molar ratio of enzyme to inhibitor of 17:1) [Ben-Mahmoud 2015a]; CA074 (25.3% inhibition at 0.05 mM) [Ben-Mahmoud 2015a, Ben-Mahmoud 2015b]; chymostatin (85.6% inhibition at 0.05 mM) [Ben-Mahmoud 2015a, Ben-Mahmoud 2015b]; cystatin (47.5% inhibition at 0.05 mM) [Ben-Mahmoud 2015a, Ben-Mahmoud 2015b]; E-64 (i.e. L-trans-epoxysuccinyl-leucyamido(4-guanidino) butane, 26.6% inhibition at 0.05 mM) [Ben-Mahmoud 2015a]; N-benzyloxycarbonylphenylalanyl-t-butyl-tryrosyl diazomethylketone (40.6% inhibition at 0.05 mM) [Ben-Mahmoud 2015a]; Aprotinin [Ben-Mahmoud 2015b]; E-64 (26.6% inhibition at 0.05 mM) [Ben-Mahmoud 2015b]; N-benzyloxycarbonyl-FY(tert-butyl)-diazomethylketone (40.6% inhibition at 0.05 mM) [Ben-Mahmoud 2015b]
Function in Diaprepes abbreviatus: three-dimensional structure modeling of the protein sequence shows that the mature Da-CTSL1 protein folds into an expected cathepsin L structure producing a substrate binding pocket with appropriate positioning of conserved amino acid residues. The C-terminal catalytic domain possesses the two catalytically active Cys120 and His255 amino acid residues located in a pocket at the center of the predicted mature protein catalytic groove. Both domains are organized in such a way that the propeptide (PP) becomes inserted into the groove and completely masks the catalytic pocket of the active domain, inhibiting the proteinase activity of Da-CTSL1. The three-dimensional model also predicts that a network of fourteen hydrogen bonds involving D231, T233, L253, N254, E255, and E300 residues, allows the PP to anchor at the Da-CTSL1 catalytic groove. Residues R71, L76, S77, S78, S79, and K80 of PP participate in this H-bonding network [Ben-Mahmoud 2015b]
Source tissue in Diaprepes abbreviatus: gut [Ben-Mahmoud 2015a, Ben-Mahmoud 2015b]; larva [Ben-Mahmoud 2015a, Ben-Mahmoud 2015b]
Post-translational modification in Diaprepes abbreviatus: proteolytic modification (cleavage of the propeptide from proCTSL1 for enzyme maturation and activtaion) [Ben-Mahmoud 2015b]
Subunits in Diaprepes abbreviatus: x * 23000, active enzyme, SDS-PAGE [Ben-Mahmoud 2015a]; x * 23000, mature enzyme, SDS-PAGE [Ben-Mahmoud 2015a]; x * 60000, mature GST- and His6-tagged enzyme, SDS-PAGE [Ben-Mahmoud 2015a]; x * 60000, recombinant enzyme with GST and His6 tags, SDS-PAGE [Ben-Mahmoud 2015a]; x * 60000, recombinant of N-terminally GST-tagged and C-terminally His6-tagged pro-enzyme, SDS-PAGE, x * 23000, recombinant detagged mature enzyme, SDS-PAGE [Ben-Mahmoud 2015b]; three dimensional structure modeling of the protein sequence shows that the mature Da-CTSL1 protein folds into an expected cathepsin L structure producing a substrate binding pocket with appropriate positioning of conserved amino acid residues [Ben-Mahmoud 2015b]
Molecular weight in Diaprepes abbreviatus: 23000 Da (x * 23000, active enzyme, SDS-PAGE) [Ben-Mahmoud 2015a]; 23000 Da (x * 23000, mature enzyme, SDS-PAGE) [Ben-Mahmoud 2015a]; 60000 Da (x * 60000, mature GST- and His6-tagged enzyme, SDS-PAGE) [Ben-Mahmoud 2015a]; 60000 Da (x * 60000, recombinant enzyme with GST and His6 tags, SDS-PAGE) [Ben-Mahmoud 2015a]
pH optimum in Diaprepes abbreviatus: 8 [Ben-Mahmoud 2015a]; 8 (recombinant mature enzyme) [Ben-Mahmoud 2015b]
pH range in Diaprepes abbreviatus: 5.5-10 (activity range, profile overview. 8Fold higher activity at pH 8.0 as compared to pH 5.5 with substrate N-benzyloxycarbonyl-GPR-7-amido-4-methylcoumarin, Da-CTSL1 is a mainly alkaline cathepsin) [Ben-Mahmoud 2015b]
Temperature optimum in Diaprepes abbreviatus: 25 °C (assay at) [Ben-Mahmoud 2015b]
Cloning in Diaprepes abbreviatus: expressed as a fusion protein with GST and His6 tags in Escherichia coli Rosetta (DE3) pLysS cells [Ben-Mahmoud 2015a]; expressed in Escherichia coli Rosetta (DE3) pLysS cells [Ben-Mahmoud 2015a]; cloned from digestive tracts of larva and adult in different stages, DNA and amino acid sequence determination and analysis of proCTSL1, recombinant expression of N-terminally GST-tagged and C-terminally His6-tagged enzyme in Escherichia coli strain Rosetta (DE3) [Ben-Mahmoud 2015b]
Purification in Diaprepes abbreviatus: in the presence of 1% Triton X-100 by Ni-NTA affinity column chromatography and Sephacryl S-100 gel filtration [Ben-Mahmoud 2015a]; Ni-NTA affinity column chromatography and gel filtration [Ben-Mahmoud 2015a]; recombinant GST- and His6-tagged proCTSL1 enzyme from Escherichia coli strain Rosetta (DE3) by nickel affinity chromatography and gel filtration [Ben-Mahmoud 2015b]
Names used in Diaprepes abbreviatus: cathepsin L1 [Ben-Mahmoud 2015a]; CTSL1 [Ben-Mahmoud 2015a]; Da-CTSL1 [Ben-Mahmoud 2015b]

References:
[Dowd 1994] Dowd, A.J.; Smith, A.M.; McGonigle, S.; Dalton, J.P. Purification and characterization of a second cathepsin L proteinase secreted by parasitic trematode Fasciola hepatica (1994), Eur. J. Biochem., 223, 91-98.
[Smith 1993] Smith, A.M.; Dowd, A.J.; McGonigle, S.; Keegan, P.S.; Brennan, G.; Trudgett, A.; Dalton, J.P. Purification of a cathepsin L-like proteinase secreted by adult Fasciola hepatica (1993), Mol. Biochem. Parasitol., 62, 1-8.
[Dalton 2003] Dalton, J.P.; Neill, S.O.; Stack, C.; Collins, P.; Walshe, A.; et al. Fasciola hepatica cathepsin L-like protease: biology, function, and potential in the development of the first generation liver fluke vaccines (2003), Int. J. Parasitol., 33, 1173-1181.
[Kuk 2005] Kuk, S.; Kaplan, M.; Ozdarendeli, A.; Tonbak, S.; Felek, S.; Kalkan, A. Fasciola hepatica cathepsin L1 from a Turkish isolate is related to Asiatic isolates (2005), Acta Parasitol., 50, 244-248.
[Ruth 2006] Ruth, D.M.; McMahon, G.; O'Fagain, C. Peptide synthesis by recombinant Fasciola hepatica cathepsin L1 (2006), Biochimie, 88, 117-120.
[Collins 2004] Collins, P.R.; Stack, C.M.; ONeill, S.M.; Doyle, S.; Ryan, T.; Brennan, G.P.; Mousley, A.; Stewart, M.; Maule, A.G.; Dalton, J.P.; Donnelly, S. Cathepsin L1, the major protease involved in liver fluke (Fasciola hepatica) virulence: propetide cleavage sites and autoactivation of the zymogen secreted from gastrodermal cells (2004), J. Biol. Chem., 279, 17038-17046.
[Stack 2007] Stack, C.M.; Donnelly, S.; Lowther, J.; Xu, W.; Collins, P.R.; Brinen, L.S.; Dalton, J.P. The major secreted cathepsin L1 protease of the liver fluke, Fasciola hepatica: a Leu-12 to Pro-12 replacement in the nonconserved C-terminal region of the prosegment prevents complete enzyme autoactivation and allows definition of the molecular events in (2007), J. Biol. Chem., 282, 16532-16543.
[Stack 2008] Stack, C.M.; Caffrey, C.R.; Donnelly, S.M.; Seshaadri, A.; Lowther, J.; Tort, J.F.; Collins, P.R.; Robinson, M.W.; Xu, W.; McKerrow, J.H.; Craik, C.S.; Geiger, S.R.; Marion, R.; Brinen, L.S.; Dalton, J.P. Structural and functional relationships in the virulence-associated cathepsin L proteases of the parasitic liver fluke, Fasciola hepatica (2008), J. Biol. Chem., 283, 9896-9908.
[Kesik 2007] Kesik, M.; Jedlina-Panasiuk, L.; Kozak-Cieszczyk, M.; P?ucienniczak, A.; Wedrychowicz, H. Enteral vaccination of rats against Fasciola hepatica using recombinant cysteine proteinase (cathepsin L1) (2007), Vaccine, 25, 3619-3628.
[Berasain 2000] Berasain, P.; Carmona, C.; Frangione, B.; Dalton, J.P.; Goni, F. Fasciola hepatica: parasite-secreted proteinases degrade all human IgG subclasses: determination of the specific cleavage sites and identification of the immunoglobulin fragments produced (2000), Exp. Parasitol., 94, 99-110.
[Lowther 2009] Lowther, J.; Robinson, M.W.; Donnelly, S.M.; Xu, W.; Stack, C.M.; Matthews, J.M.; Dalton, J.P. The importance of pH in regulating the function of the Fasciola hepatica cathepsin L1 cysteine protease (2009), PLoS Negl. Trop. Dis., 3, e369.
[Robinson 2008a] Robinson, M.W.; Dalton, J.P.; Donnelly, S. Helminth pathogen cathepsin proteases (2008), Trends Biochem. Sci., 33, 601-608.
[Jayaraj 2009] Jayaraj, R.; Piedrafita, D.; Dynon, K.; Grams, R.; Spithill, T.W.; Smooker, P.M. Vaccination against fasciolosis by a multivalent vaccine of stage-specific antigens (2009), Vet. Parasitol., 160, 230-236.
[Robinson 2008b] Robinson, M.W.; Tort, J.F.; Lowther, J.; Donnelly, S.M.; Wong, E.; Xu, W.; Stack, C.M.; Padula, M.; Herbert, B.; Dalton, J.P. Proteomics and phylogenetic analysis of the cathepsin L protease family of the helminth pathogen Fasciola hepatica: expansion of a repertoire of virulence-associated factors (2008), Mol. Cell. Proteomics, 7, 1111-1123.
[Villa-Mancera 2008] Villa-Mancera, A.; Quiroz-Romero, H.; Correa, D.; Ibarra, F.; Reyes-Perez, M.; Reyes-Vivas, H.; Lopez-Velazquez, G.; Gazarian, K.; Gazarian, T.; Alonso, R.A. Induction of immunity in sheep to Fasciola hepatica with mimotopes of cathepsin L selected from a phage display library (2008), Parasitology, 135, 1437-1445.
[Moran 2010] Moran, B.W.; Anderson, F.P.; Ruth, D.M.; Fagain, C.O.; Dalton, J.P.; Kenny, P.T. Fluorobenzoyl dipeptidyl derivatives as inhibitors of the Fasciola hepatica cysteine protease cathepsin L1 (2010), J. Enzyme Inhib. Med. Chem., 25, 1-12.
[Golden 2010] Golden, O.; Flynn, R.J.; Read, C.; Sekiya, M.; Donnelly, S.M.; Stack, C.; Dalton, J.P.; Mulcahy, G. Protection of cattle against a natural infection of Fasciola hepatica by vaccination with recombinant cathepsin L1 (rFhCL1) (2010), Vaccine, 28, 5551-5557.
[Buffoni 2012] Buffoni, L.; Martinez-Moreno, F.J.; Zafra, R.; Mendes, R.E.; Perez-Ecija, A.; Sekiya, M.; Mulcahy, G.; Perez, J.; Martinez-Moreno, A. Humoral immune response in goats immunised with cathepsin L1, peroxiredoxin and Sm14 antigen and experimentally challenged with Fasciola hepatica (2012), Vet. Parasitol., 185, 315-321.
[Hernandez-Guzman 2016a] Hernandez-Guzman, K.; Sahagun-Ruiz, A.; Vallecillo, A.J.; Cruz-Mendoza, I.; Quiroz-Romero, H. Construction and evaluation of a chimeric protein made from Fasciola hepatica leucine aminopeptidase and cathepsin L1 (2016), J. Helminthol., 90, 7-13.
[Ben-Mahmoud 2015a] Ben-Mahmoud, S.; Ramos, J.E.; Shatters, R.G.; Rouge, P.; Powell, C.A.; Smagghe, G.; Borovsky, D. Cloning and characterization of a basic cysteine-like protease (cathepsin L1) expressed in the gut of larval Diaprepes abbreviatus L. (Coleoptera: Curculionidae) (2015), J. Insect Physiol., 72, 1-13.
[Meshgi 2018] Meshgi, B.; Jalousian, F.; Fathi, S.; Jahani, Z. Design and synthesis of a new peptide derived from Fasciola gigantica cathepsin L1 with potential application in serodiagnosis of fascioliasis (2018), Exp. Parasitol., 189, 76-86 .
[Hernandez-Guzman 2016b] Hernandez-Guzman, K.; Sahagun-Ruiz, A.; Vallecillo, A.; Cruz-Mendoza, I.; Quiroz-Romero, H. Construction and evaluation of a chimeric protein made from Fasciola hepatica leucine aminopeptidase and cathepsin L1 (2016), J. Helminthol., 90, 7-13 .
[Ben-Mahmoud 2015b] Ben-Mahmoud, S.; Ramos, J.; Shatters, R.; Rouge, P.; Powell, C.; Smagghe, G.; Borovsky, D. Cloning and characterization of a basic cysteine-like protease (cathepsin L1) expressed in the gut of larval Diaprepes abbreviatus L. (Coleoptera Curculionidae) (2015), J. Insect Physiol., 72, 1-13 .
[Mebius 2018] Mebius, M.M.; Op Heij, J.M.J.; Tielens, A.G.M.; de Groot, P.G.; Urbanus, R.T.; van Hellemond, J.J. Fibrinogen and fibrin are novel substrates for Fasciola hepatica cathepsin L peptidases (2018), Mol. Biochem. Parasitol., 221, 10-13 .
[Martinez-Sernandez 2018] Martinez-Sernandez, V.; Perteguer, M.J.; Hernandez-Gonzalez, A.; Mezo, M.; Gonzalez-Warleta, M.; Orbegozo-Medina, R.A.; Romaris, F.; Paniagua, E.; Garate, T.; Ubeira, F.M. Comparison of recombinant cathepsins L1, L2, and L5 as ELISA targets for serodiagnosis of bovine and ovine fascioliasis (2018), Parasitol. Res., 117, 1521-1534 .
[Ortega-Vargas 2019] Ortega-Vargas, S.; Espitia, C.; Sahagun-Ruiz, A.; Parada, C.; Balderas-Loaeza, A.; Villa-Mancera, A.; Quiroz-Romero, H. Moderate protection is induced by a chimeric protein composed of leucine aminopeptidase and cathepsin L1 against Fasciola hepatica challenge in sheep (2019), Vaccine, 37, 3234-3240 .